A lipid-related gene of Mus musculus (LIPID MAPS Proteome Database).

GO function: phosphoric diester hydrolase activity (IEA)
GO process: lipid metabolic process (IEA)
Domains: PLC-like phosphodiesterase, TIM beta/alpha-barrel domain; Phospholipase C, phosphatidylinositol-specific , X domain

The entry described above is Plcxd3, phosphatidylinositol-specific phospholipase C, X domain containing 3 (Mus musculus).